mir-124a
Signalling relations curated in SPIKE. Organism: Homo sapiens.

Family with members: MIR124-1, MIR124-2, MIR124-3
Downstream: mir-124a inhibits (-) NR3C1 [Vreugdenhil 2009, PMID 19131573]
Downstream: mir-124a inhibits (-) EZH2 by translational regulation [Zheng 2011, PMID 21672940]
Downstream: mir-124a inhibits (-) ROCK2 by translational regulation [Zheng 2011, PMID 21672940]
Downstream: mir-124a inhibits (-) CEBPA [Hackanson 2008, PMID 18451139]
Downstream: mir-124a inhibits (-) NFKBIZ by translational regulation [Lindenblatt 2009, PMID 19502795]
Downstream: mir-124a inhibits (-) RAB27A [Lovis 2008, PMID 18177263]